Kinetic measurements of one enzymatic reaction
Thermotoga maritima: Acting on amino acids and derivatives (EC 5.1.1), TM_0006 (Q9WXM1). Source: Discovery of a dipeptide epimerase enzymatic function guided by homology modeling and virtual screening (PMID 19000819).
  forward direction; rate law Michaelis-Menten; recombinant; pH 7.5, 28 °C; Km(L-Isoleucinyl-L-phenylalanine) 0.0047 ± 0.0014 M, kcat/Km(L-Isoleucinyl-L-phenylalanine) 1800 ± 170 M^-1 s^-1, kcat 8.4 ± 2 s^-1

Reaction: L-Isoleucinyl-L-phenylalanine <-> L-Isoleucinyl-D-phenylalanine (SABIO-RK)
MetaNetX Reaction: MNXR131006